Xpa (MGI:MGI:99135)
Organism: Mus musculus
Type: Gene Ontology causal activity model

Annotated activities:
- Xpa acts causally upstream of or within response to UV [mutant phenotype: PMID 10843671]
- Xpa acts causally upstream of or within regulation of autophagy [mutant phenotype: PMID 18443001]
- Xpa acts causally upstream of or within multicellular organism growth [genetic interaction: PMID 22323595]
- Xpa acts causally upstream of or within DNA repair [mutant phenotype: PMID 11950998]
- Xpa acts causally upstream of or within response to oxidative stress [mutant phenotype: PMID 12509265]
- Xpa acts causally upstream of or within intrinsic apoptotic signaling pathway in response to DNA damage [mutant phenotype: PMID 11005836]
- Xpa acts causally upstream of or within nucleotide-excision repair [mutant phenotype: PMID 12509265]
- Xpa acts causally upstream of or within positive regulation of transcription initiation by RNA polymerase II (occurs in liver) [genetic interaction: PMID 22323595]
- Xpa acts causally upstream of or within DNA repair (occurs in T cell) [mutant phenotype: PMID 9661901]
- Xpa acts causally upstream of or within response to toxic substance [mutant phenotype: PMID 11408355]
Other statements:
- Xpa (located in nucleus) [direct assay: PMID 12815074]